MNXR121166: acetyl-CoA C-acyltransferase

Reaction: (7Z)-tetradecenoyl-CoA + acetyl-CoA = 3-oxo-(9Z-hexadecenoyl)-CoA + CoA
Mass and charge balanced.
EC numbers: 2.3.1.16 (acetyl-CoA C-acyltransferase)

The same reaction in each source database:
- MetaCyc RXN-17791: (7Z)-tetradecenoyl-CoA + acetyl-CoA <= 3-oxo-(9Z)-hexadecenoyl-CoA + coenzyme A
- ModelSEED rxn47333: Acetyl-CoA + (7Z)-tetradec-7-enoyl-CoA = CoA + 3-oxo-(9Z)-hexadecenoyl-CoA
- VMH RE2916M: Coenzyme A + 3-oxopalmitoleoyl-CoA => Acetyl-CoA + cis-myrist-7-enoyl-CoA
- VMH RE2916X: Coenzyme A + 3-oxopalmitoleoyl-CoA => Acetyl-CoA + cis-myrist-7-enoyl-CoA
